Relations of Homo sapiens GYS2 in Recon X, through Pathway Commons
These relations were computed from reaction records, so a cited paper may support only one of the underlying steps.

GYS2 catalyses a step that follows the step catalysed by DHCR24 [PMID 7050120, 8602861, 9857012, 15238248]; GALE [PMID 8602861, 8831078, 9346895, 9691087, 9857012, 10801319 and 9 more]; GYG1 [PMID 8602861, 9857012, 15238248]; GYG2 [PMID 8602861, 9857012, 15238248]; GYS1 [PMID 8602861, 9857012, 15238248]; PYGB [PMID 3346228, 8602861, 9857012, 15238248]; PYGL [PMID 3346228, 8602861, 9857012, 15238248]; PYGM [PMID 3346228, 8602861, 9857012, 15238248]; SLC35A3 [PMID 1730575, 3093474, 8602861, 9857012, 10393322, 15082721 and 3 more]; SLC35B4 [PMID 1730575, 3093474, 8602861, 9857012, 10393322, 15082721 and 3 more]; SLC35D2 [PMID 1730575, 3093474, 8602861, 9857012, 10393322, 15082721 and 3 more]; UGP2 [PMID 5348606, 5427280, 8602861, 8631325, 8831078, 9119383 and 10 more].
GYS2 catalyses a step that precedes the step catalysed by CMPK1 [PMID 8602861, 9857012, 10462544, 11912132, 15238248]; GYG1 [PMID 8602861, 9857012, 15238248]; GYG2 [PMID 8602861, 9857012, 15238248]; GYS1 [PMID 8602861, 9857012, 15238248]; HACD1 [PMID 8602861, 8661012, 9857012, 10395894, 10721716, 15238248 and 1 more]; HACD2 [PMID 8602861, 8661012, 9857012, 10395894, 10721716, 15238248 and 1 more]; NME1 [PMID 8602861, 9857012, 15238248]; NME2 [PMID 8602861, 9857012, 15238248]; NME3 [PMID 8602861, 9857012, 15238248]; NME6 [PMID 8602861, 9857012, 15238248]; RRM1 [PMID 8602861, 9857012, 14729598, 15238248]; RRM2 [PMID 8602861, 9857012, 14729598, 15238248]; SI [PMID 8602861, 9857012, 11945275, 15238248].
GYS2 controls consumption of UDP-D-glucose(2-) [PMID 8602861, 9857012, 15238248].
GYS2 controls production of UDP(3-) [PMID 8602861, 9857012, 15238248].
GYS2 is in a complex with GYG1; GYG2.